# FUT2 nonsecretor
KEGG network element N01689, Homo sapiens
Type: Variant

Definition:
Lc4Cer // FUT2*H-

Steps:
Step 1: The allele FUT2*H- (FUT2*) does not act on Lc4Cer.

Variants:
2524v2 (FUT2*H-)  FUT2 se allele

Metabolites:
Lc4Cer (G00037)

Genes:
FUT2; fucosyltransferase 2 (GeneID 2524)

Network maps:
Blood group carbohydrate antigen biosynthesis (nt06035)

Pathways:
Glycosphingolipid biosynthesis - lacto and neolacto series (hsa00601)

References:
Kelly RJ et al. Molecular basis for H blood group deficiency in Bombay (Oh) and para-Bombay individuals. Proc Natl Acad Sci U S A 91:5843-7 (1994) PMID:7912436
Koda Y et al. Missense mutation of FUT1 and deletion of FUT2 are responsible for Indian Bombay phenotype of ABO blood group system. Biochem Biophys Res Commun 238:21-5 (1997) PMID:9299444
